Estradiol (part 15 of 36)
Homo sapiens, Comparative Toxicogenomics Database, MeSH D004958

- [Estradiol binds to ESR2 protein] which results in decreased expression of ZFP36L1 mRNA (PMID 20404318)
- [Estradiol binds to ESR2 protein] which results in increased expression of FAM222A mRNA (PMID 20404318)
- [Estradiol binds to ESR2 protein] which results in increased expression of FGD5 mRNA (PMID 20404318)
- [Estradiol binds to ESR2 protein] which results in increased expression of FGF3 mRNA (PMID 20404318)
- [Estradiol binds to ESR2 protein] which results in increased expression of FGFBP2 mRNA (PMID 20404318)
- [Estradiol binds to ESR2 protein] which results in increased expression of FGFR3 mRNA (PMID 20404318)
- [Estradiol binds to ESR2 protein] which results in increased expression of FGR mRNA (PMID 20404318)
- [Estradiol binds to ESR2 protein] which results in increased expression of FKBP4 mRNA (PMID 20404318)
- [Estradiol binds to ESR2 protein] which results in increased expression of FOXK1 mRNA (PMID 20404318)
- [Estradiol binds to ESR2 protein] which results in increased expression of FUT4 mRNA (PMID 20404318)
- [Estradiol binds to ESR2 protein] which results in increased expression of GCH1 mRNA (PMID 20404318)
- [Estradiol binds to ESR2 protein] which results in increased expression of GCOM1 mRNA (PMID 20404318)
- [Estradiol binds to ESR2 protein] which results in increased expression of GHRHR mRNA (PMID 20404318)
- [Estradiol binds to ESR2 protein] which results in increased expression of GJB3 mRNA (PMID 20404318)
- [Estradiol binds to ESR2 protein] which results in increased expression of GPRIN2 mRNA (PMID 20404318)
- [Estradiol binds to ESR2 protein] which results in increased expression of GREB1 mRNA (PMID 20404318)
- [Estradiol binds to ESR2 protein] which results in increased expression of GRTP1 mRNA (PMID 20404318)
- [Estradiol binds to ESR2 protein] which results in increased expression of HAR1A mRNA (PMID 20404318)
- [Estradiol binds to ESR2 protein] which results in increased expression of HDAC4 mRNA (PMID 20404318)
- [Estradiol binds to ESR2 protein] which results in increased expression of HOMER2 mRNA (PMID 20404318)
- [Estradiol binds to ESR2 protein] which results in increased expression of HSD11B2 mRNA (PMID 20404318)
- [Estradiol binds to ESR2 protein] which results in increased expression of ID2 mRNA (PMID 20404318)
- [Estradiol binds to ESR2 protein] which results in increased expression of IGSF11 mRNA (PMID 20404318)
- [Estradiol binds to ESR2 protein] which results in increased expression of IL17RB mRNA (PMID 20404318)
- [Estradiol binds to ESR2 protein] which results in increased expression of IL24 mRNA (PMID 20404318)
- [Estradiol binds to ESR2 protein] which results in increased expression of INPP5A mRNA (PMID 20404318)
- [Estradiol binds to ESR2 protein] which results in increased expression of KAZN mRNA (PMID 20404318)
- [Estradiol binds to ESR2 protein] which results in increased expression of KCNF1 mRNA (PMID 20404318)
- [Estradiol binds to ESR2 protein] which results in increased expression of KCNK6 mRNA (PMID 20404318)
- [Estradiol binds to ESR2 protein] which results in increased expression of KRT74 mRNA (PMID 20404318)
- [Estradiol binds to ESR2 protein] which results in increased expression of LILRB5 mRNA (PMID 20404318)
- [Estradiol binds to ESR2 protein] which results in increased expression of LOX mRNA (PMID 20404318)
- [Estradiol binds to ESR2 protein] which results in increased expression of LPAR1 mRNA (PMID 20404318)
- [Estradiol binds to ESR2 protein] which results in increased expression of LPL mRNA (PMID 20404318)
- [Estradiol binds to ESR2 protein] which results in increased expression of LRP5L mRNA (PMID 20404318)
- [Estradiol binds to ESR2 protein] which results in increased expression of LRRC74A mRNA (PMID 20404318)
- [Estradiol binds to ESR2 protein] which results in increased expression of MAD1L1 mRNA (PMID 20404318)
- [Estradiol binds to ESR2 protein] which results in increased expression of MAG mRNA (PMID 20404318)
- [Estradiol binds to ESR2 protein] which results in increased expression of MANEAL mRNA (PMID 20404318)
- [Estradiol binds to ESR2 protein] which results in increased expression of MBOAT1 mRNA (PMID 20404318)
- [Estradiol binds to ESR2 protein] which results in increased expression of MCF2L2 mRNA (PMID 20404318)
- [Estradiol binds to ESR2 protein] which results in increased expression of MED12L mRNA (PMID 20404318)
- [Estradiol binds to ESR2 protein] which results in increased expression of METRNL mRNA (PMID 20404318)
- [Estradiol binds to ESR2 protein] which results in increased expression of MGAT3 mRNA (PMID 20404318)
- [Estradiol binds to ESR2 protein] which results in increased expression of MLPH mRNA (PMID 20404318)
- [Estradiol binds to ESR2 protein] which results in increased expression of MRAP2 mRNA (PMID 20404318)
- [Estradiol binds to ESR2 protein] which results in increased expression of MUC1 mRNA (PMID 20404318)
- [Estradiol binds to ESR2 protein] which results in increased expression of MYB mRNA (PMID 20404318)
- [Estradiol binds to ESR2 protein] which results in increased expression of MYL10 mRNA (PMID 20404318)
- [Estradiol binds to ESR2 protein] which results in increased expression of MYLK3 mRNA (PMID 20404318)
- [Estradiol binds to ESR2 protein] which results in increased expression of MYOG mRNA (PMID 20404318)
- [Estradiol binds to ESR2 protein] which results in increased expression of MYOT mRNA (PMID 20404318)
- [Estradiol binds to ESR2 protein] which results in increased expression of MYT1L mRNA (PMID 20404318)
- [Estradiol binds to ESR2 protein] which results in increased expression of NCOA1 mRNA (PMID 20404318)
- [Estradiol binds to ESR2 protein] which results in increased expression of NEFH mRNA (PMID 20404318)
- [Estradiol binds to ESR2 protein] which results in increased expression of NHERF1 mRNA (PMID 20404318)
- [Estradiol binds to ESR2 protein] which results in increased expression of NHERF2 mRNA (PMID 20404318)
- [Estradiol binds to ESR2 protein] which results in increased expression of NPR2 mRNA (PMID 20404318)
- [Estradiol binds to ESR2 protein] which results in increased expression of NRIP1 mRNA (PMID 20404318)
- [Estradiol binds to ESR2 protein] which results in increased expression of NTN4 mRNA (PMID 20404318)
- [Estradiol binds to ESR2 protein] which results in increased expression of ONECUT2 mRNA (PMID 20404318)
- [Estradiol binds to ESR2 protein] which results in increased expression of OPRL1 mRNA (PMID 20404318)
- [Estradiol binds to ESR2 protein] which results in increased expression of OSBPL5 mRNA (PMID 20404318)
- [Estradiol binds to ESR2 protein] which results in increased expression of OTOF mRNA (PMID 20404318)
- [Estradiol binds to ESR2 protein] which results in increased expression of PAPPA mRNA (PMID 20404318)
- [Estradiol binds to ESR2 protein] which results in increased expression of PAPSS2 mRNA (PMID 20404318)
- [Estradiol binds to ESR2 protein] which results in increased expression of PDE4B mRNA (PMID 20404318)
- [Estradiol binds to ESR2 protein] which results in increased expression of PDE4C mRNA (PMID 20404318)
- [Estradiol binds to ESR2 protein] which results in increased expression of PDZK1 mRNA (PMID 20404318)
- [Estradiol binds to ESR2 protein] which results in increased expression of PGAP4 mRNA (PMID 20404318)
- [Estradiol binds to ESR2 protein] which results in increased expression of PITX1 mRNA (PMID 20404318)
- [Estradiol binds to ESR2 protein] which results in increased expression of PKD2L1 mRNA (PMID 20404318)
- [Estradiol binds to ESR2 protein] which results in increased expression of PLA2G4D mRNA (PMID 20404318)
- [Estradiol binds to ESR2 protein] which results in increased expression of PLK2 mRNA (PMID 20404318)
- [Estradiol binds to ESR2 protein] which results in increased expression of PLOD2 mRNA (PMID 20404318)
- [Estradiol binds to ESR2 protein] which results in increased expression of POM121L8P mRNA (PMID 20404318)
- [Estradiol binds to ESR2 protein] which results in increased expression of PTGER3 mRNA (PMID 20404318)
- [Estradiol binds to ESR2 protein] which results in increased expression of PTH1R mRNA (PMID 20404318)
- [Estradiol binds to ESR2 protein] which results in increased expression of RAB36 mRNA (PMID 20404318)
- [Estradiol binds to ESR2 protein] which results in increased expression of RAET1L mRNA (PMID 20404318)
- [Estradiol binds to ESR2 protein] which results in increased expression of RCAN1 mRNA (PMID 20404318)
- [Estradiol binds to ESR2 protein] which results in increased expression of RGL1 mRNA (PMID 20404318)
- [Estradiol binds to ESR2 protein] which results in increased expression of RGS19 mRNA (PMID 20404318)
- [Estradiol binds to ESR2 protein] which results in increased expression of RNF144B mRNA (PMID 20404318)
- [Estradiol binds to ESR2 protein] which results in increased expression of RNF14 mRNA (PMID 20404318)
- [Estradiol binds to ESR2 protein] which results in increased expression of RPS6KA2 mRNA (PMID 20404318)
- [Estradiol binds to ESR2 protein] which results in increased expression of RUNX3 mRNA (PMID 20404318)
- [Estradiol binds to ESR2 protein] which results in increased expression of S1PR1 mRNA (PMID 20404318)
- [Estradiol binds to ESR2 protein] which results in increased expression of S1PR3 mRNA (PMID 20404318)
- [Estradiol binds to ESR2 protein] which results in increased expression of SATB2 mRNA (PMID 20404318)
- [Estradiol binds to ESR2 protein] which results in increased expression of SDC4 mRNA (PMID 20404318)
- [Estradiol binds to ESR2 protein] which results in increased expression of SH2D3C mRNA (PMID 20404318)
- [Estradiol binds to ESR2 protein] which results in increased expression of SLC16A3 mRNA (PMID 20404318)
- [Estradiol binds to ESR2 protein] which results in increased expression of SLC25A19 mRNA (PMID 20404318)
- [Estradiol binds to ESR2 protein] which results in increased expression of SLC25A42 mRNA (PMID 20404318)
- [Estradiol binds to ESR2 protein] which results in increased expression of SLC6A3 mRNA (PMID 20404318)
- [Estradiol binds to ESR2 protein] which results in increased expression of SLCO2A1 mRNA (PMID 20404318)
- [Estradiol binds to ESR2 protein] which results in increased expression of SLITRK4 mRNA (PMID 20404318)
- [Estradiol binds to ESR2 protein] which results in increased expression of SMTNL2 mRNA (PMID 20404318)
- [Estradiol binds to ESR2 protein] which results in increased expression of SNX24 mRNA (PMID 20404318)
- [Estradiol binds to ESR2 protein] which results in increased expression of SOCS1 mRNA (PMID 20404318)
- [Estradiol binds to ESR2 protein] which results in increased expression of SOX2 mRNA (PMID 20404318)
- [Estradiol binds to ESR2 protein] which results in increased expression of SPIRE2 mRNA (PMID 20404318)
- [Estradiol binds to ESR2 protein] which results in increased expression of ST3GAL1 mRNA (PMID 20404318)
- [Estradiol binds to ESR2 protein] which results in increased expression of STAT4 mRNA (PMID 20404318)
- [Estradiol binds to ESR2 protein] which results in increased expression of SYNDIG1 mRNA (PMID 20404318)
- [Estradiol binds to ESR2 protein] which results in increased expression of SYNE3 mRNA (PMID 20404318)
- [Estradiol binds to ESR2 protein] which results in increased expression of SYTL5 mRNA (PMID 20404318)
- [Estradiol binds to ESR2 protein] which results in increased expression of TANK mRNA (PMID 20404318)
- [Estradiol binds to ESR2 protein] which results in increased expression of TAS1R1 mRNA (PMID 20404318)
- [Estradiol binds to ESR2 protein] which results in increased expression of TBKBP1 mRNA (PMID 20404318)
- [Estradiol binds to ESR2 protein] which results in increased expression of TCF21 mRNA (PMID 20404318)
- [Estradiol binds to ESR2 protein] which results in increased expression of TESK2 mRNA (PMID 20404318)
- [Estradiol binds to ESR2 protein] which results in increased expression of TIMP3 mRNA (PMID 20404318)
- [Estradiol binds to ESR2 protein] which results in increased expression of TIPARP mRNA (PMID 20404318)
- [Estradiol binds to ESR2 protein] which results in increased expression of TLN2 mRNA (PMID 20404318)
- [Estradiol binds to ESR2 protein] which results in increased expression of TMEM121B mRNA (PMID 20404318)
- [Estradiol binds to ESR2 protein] which results in increased expression of TMEM132C mRNA (PMID 20404318)
- [Estradiol binds to ESR2 protein] which results in increased expression of TP53I3 mRNA (PMID 20404318)
- [Estradiol binds to ESR2 protein] which results in increased expression of TPPP mRNA (PMID 20404318)
- [Estradiol binds to ESR2 protein] which results in increased expression of TUBA3C mRNA (PMID 20404318)
- [Estradiol binds to ESR2 protein] which results in increased expression of TUBA3D mRNA (PMID 20404318)
- [Estradiol binds to ESR2 protein] which results in increased expression of TUBA3E mRNA (PMID 20404318)
- [Estradiol binds to ESR2 protein] which results in increased expression of UBASH3A mRNA (PMID 20404318)
- [Estradiol binds to ESR2 protein] which results in increased expression of UNKL mRNA (PMID 20404318)
- [Estradiol binds to ESR2 protein] which results in increased expression of UPF1 mRNA (PMID 20404318)
- [Estradiol binds to ESR2 protein] which results in increased expression of VPS8 mRNA (PMID 20404318)
- [Estradiol binds to ESR2 protein] which results in increased expression of VXN mRNA (PMID 20404318)
- [Estradiol binds to ESR2 protein] which results in increased expression of ZBTB5 mRNA (PMID 20404318)
- [Estradiol binds to ESR2 protein] which results in increased expression of ZNF114 mRNA (PMID 20404318)
- [Estradiol binds to ESR2 protein] which results in increased expression of ZSWIM5 mRNA (PMID 20404318)
- [Estradiol co-treated with [aluminum chlorhydrate results in increased abundance of Aluminum]] results in decreased expression of ESR2 protein (PMID 31945389)
- [Estradiol co-treated with ESR2 protein] results in increased expression of LTF mRNA (PMID 21783566)
- [Estradiol co-treated with ESR2 protein] results in increased expression of NOS3 mRNA (PMID 14742696)
- [Estradiol co-treated with ESR2 protein] results in increased expression of PTGS2 mRNA (PMID 19347870)
- [Estradiol co-treated with ESR2] results in decreased expression of LOX mRNA (PMID 36142876)
- [Estradiol co-treated with ESR2] results in decreased expression of MCP1 protein (PMID 36142876)
- [Estradiol co-treated with ESR2] results in decreased expression of PDGFB mRNA (PMID 36142876)
- [Estradiol co-treated with ESR2] results in increased expression of NOS2 mRNA (PMID 11583108)
- [Estradiol co-treated with ESR2] results in increased expression of NOS3 mRNA (PMID 11583108)
- [Estradiol co-treated with [sodium arsenite results in increased abundance of Arsenic]] results in increased expression of ESR2 mRNA (PMID 35747940)
- Estradiol inhibits the reaction [ESR2 protein affects the expression of TRIM47 mRNA] (PMID 20404318)
- Estradiol inhibits the reaction [KAT5 protein results in increased activity of ESR2 protein] (PMID 23857583)
- Estradiol inhibits the reaction [royal jelly binds to ESR2 protein] (PMID 17287592)
- Estradiol promotes the reaction [ESR2 protein affects the expression of FGD6 mRNA] (PMID 20404318)
- Estradiol promotes the reaction [ESR2 protein affects the expression of FIGNL2 mRNA] (PMID 20404318)
- Estradiol promotes the reaction [ESR2 protein affects the expression of GABBR2 mRNA] (PMID 20404318)
- Estradiol promotes the reaction [ESR2 protein affects the expression of GALNT12 mRNA] (PMID 20404318)
- Estradiol promotes the reaction [ESR2 protein affects the expression of GCOM1 mRNA] (PMID 20404318)
- Estradiol promotes the reaction [ESR2 protein affects the expression of GREB1 mRNA] (PMID 20404318)
- Estradiol promotes the reaction [ESR2 protein affects the expression of HAVCR2 mRNA] (PMID 20404318)
- Estradiol promotes the reaction [ESR2 protein affects the expression of HOXD10 mRNA] (PMID 20404318)
- Estradiol promotes the reaction [ESR2 protein affects the expression of HSPB8 mRNA] (PMID 20404318)
- Estradiol promotes the reaction [ESR2 protein affects the expression of KIF21A mRNA] (PMID 20404318)
- Estradiol promotes the reaction [ESR2 protein affects the expression of KRT13 mRNA] (PMID 20404318)
- Estradiol promotes the reaction [ESR2 protein affects the expression of KRT15 mRNA] (PMID 20404318)
- Estradiol promotes the reaction [ESR2 protein affects the expression of KRT19 mRNA] (PMID 20404318)
- Estradiol promotes the reaction [ESR2 protein affects the expression of KRT72 mRNA] (PMID 20404318)
- Estradiol promotes the reaction [ESR2 protein affects the expression of KRT86 mRNA] (PMID 20404318)
- Estradiol promotes the reaction [ESR2 protein affects the expression of MDFIC mRNA] (PMID 20404318)
- Estradiol promotes the reaction [ESR2 protein affects the expression of METRNL mRNA] (PMID 20404318)
- Estradiol promotes the reaction [ESR2 protein affects the expression of MXD1 mRNA] (PMID 20404318)
- Estradiol promotes the reaction [ESR2 protein affects the expression of NAV2 mRNA] (PMID 20404318)
- Estradiol promotes the reaction [ESR2 protein affects the expression of NPR2 mRNA] (PMID 20404318)
- Estradiol promotes the reaction [ESR2 protein affects the expression of OTOF mRNA] (PMID 20404318)
- Estradiol promotes the reaction [ESR2 protein affects the expression of PADI4 mRNA] (PMID 20404318)
- Estradiol promotes the reaction [ESR2 protein affects the expression of PDK4 mRNA] (PMID 20404318)
- Estradiol promotes the reaction [ESR2 protein affects the expression of PTGER3 mRNA] (PMID 20404318)
- Estradiol promotes the reaction [ESR2 protein affects the expression of RGS10 mRNA] (PMID 20404318)
- Estradiol promotes the reaction [ESR2 protein affects the expression of SEMA3F mRNA] (PMID 20404318)
- Estradiol promotes the reaction [ESR2 protein affects the expression of SH2D3C mRNA] (PMID 20404318)
- Estradiol promotes the reaction [ESR2 protein affects the expression of SLC25A42 mRNA] (PMID 20404318)
- Estradiol promotes the reaction [ESR2 protein affects the expression of SLC45A3 mRNA] (PMID 20404318)
- Estradiol promotes the reaction [ESR2 protein affects the expression of SLC47A2 mRNA] (PMID 20404318)
- Estradiol promotes the reaction [ESR2 protein affects the expression of SLC6A6 mRNA] (PMID 20404318)
- Estradiol promotes the reaction [ESR2 protein affects the expression of SPOCD1 mRNA] (PMID 20404318)
- Estradiol promotes the reaction [ESR2 protein affects the expression of STOX2 mRNA] (PMID 20404318)
- Estradiol promotes the reaction [ESR2 protein affects the expression of SYBU mRNA] (PMID 20404318)
- Estradiol promotes the reaction [ESR2 protein affects the expression of TAS1R1 mRNA] (PMID 20404318)
- Estradiol promotes the reaction [ESR2 protein affects the expression of TH mRNA] (PMID 20404318)
- Estradiol promotes the reaction [ESR2 protein affects the expression of TNFSF14 mRNA] (PMID 20404318)
- Estradiol promotes the reaction [ESR2 protein affects the expression of TUBA3D mRNA] (PMID 20404318)
- Estradiol promotes the reaction [ESR2 protein affects the expression of VASN mRNA] (PMID 20404318)
- Estradiol promotes the reaction [ESR2 protein affects the expression of ZFP36 mRNA] (PMID 20404318)
- Estradiol promotes the reaction [ESR2 protein alternative form binds to ESR2 protein alternative form] (PMID 16938840)
- Estradiol promotes the reaction [ESR2 protein binds to and results in increased activity of NCOA2 protein] (PMID 28807876)
- Estradiol promotes the reaction [ESR2 protein binds to ESR2 protein] (PMID 36513145)
- Estradiol promotes the reaction [ESR2 protein binds to EZH2 promoter] (PMID 25088689)
- Estradiol promotes the reaction [ESR2 protein binds to HOXA10 promoter] (PMID 15236964)
- Estradiol promotes the reaction [ESR2 protein binds to IGF1 promoter] (PMID 17872375)
- Estradiol promotes the reaction [ESR2 protein binds to KRT19 promoter] (PMID 20160136)
- Estradiol promotes the reaction [ESR2 protein binds to NCOA1 protein] (PMID 10964929)
- Estradiol promotes the reaction [ESR2 protein binds to NCOA2 protein] (PMID 10964929)
- Estradiol promotes the reaction [ESR2 protein binds to NKD1 gene] (PMID 17962382)
- Estradiol promotes the reaction [ESR2 protein binds to PTGS2 promoter] (PMID 17872375)
- Estradiol promotes the reaction [ESR2 protein binds to TMEM121B gene] (PMID 17962382)
- Estradiol promotes the reaction [ESR2 protein results in decreased expression of IL6 mRNA] (PMID 20404318)
- Estradiol promotes the reaction [ESR2 protein results in decreased expression of INHBE mRNA] (PMID 20404318)
- Estradiol promotes the reaction [ESR2 protein results in decreased expression of NOG mRNA] (PMID 20404318)
- Estradiol promotes the reaction [ESR2 protein results in decreased expression of PDE5A mRNA] (PMID 20404318)
- Estradiol promotes the reaction [ESR2 protein results in decreased expression of SERTAD4 mRNA] (PMID 20404318)
- Estradiol promotes the reaction [ESR2 protein results in decreased expression of SHOC1 mRNA] (PMID 20404318)
- Estradiol promotes the reaction [NCOA1 protein binds to ESR2 protein] (PMID 17135255)
- Estradiol promotes the reaction [SRA1 protein binds to ESR2 protein] (PMID 34499926)
- [Estradiol results in increased activity of ESR2 protein] which results in increased expression of IGFBP4 mRNA (PMID 12399409)
- [Estradiol results in increased activity of ESR2 protein] which results in increased expression of MT2A mRNA (PMID 12399409)
- Estradiol results in increased phosphorylation of and results in increased localization of and results in increased activity of ESR2 protein (PMID 20623183)
- Estriol inhibits the reaction [Estradiol binds to ESR2 protein] (PMID 9751507)
- Eugenol inhibits the reaction [Estradiol binds to ESR2 protein] (PMID 12495555)
- fenarimol promotes the reaction [Estradiol results in increased expression of ESR2 mRNA] (PMID 15261991)
- fenpyroximate inhibits the reaction [Estradiol results in increased activity of ESR2 protein] (PMID 30818834)
- Fingolimod Hydrochloride inhibits the reaction [Estradiol results in increased expression of ESR2 protein] (PMID 29654831)
- fludioxonil inhibits the reaction [Estradiol results in increased expression of ESR2 mRNA] (PMID 23436777)
- fluorene-9-bisphenol inhibits the reaction [Estradiol results in increased activity of ESR2 protein] (PMID 28248286)
- fluoxastrobin inhibits the reaction [Estradiol results in increased activity of ESR2 protein] (PMID 30818834)
- Fulvestrant inhibits the reaction [[Estradiol co-treated with ESR2 protein] results in increased expression of NOS3 mRNA] (PMID 14742696)
- Fulvestrant inhibits the reaction [Estradiol results in decreased expression of ESR2 mRNA] (PMID 15130599, 31016752, 31646340)
- Fulvestrant inhibits the reaction [Estradiol results in increased activity of ESR2 protein] (PMID 15171712, 17935960, 19654927)
- Fulvestrant inhibits the reaction [Estradiol results in increased expression of ESR2 mRNA] (PMID 18973785, 26867312, 28882636)
- Fulvestrant inhibits the reaction [Estradiol results in increased expression of ESR2 protein] (PMID 28882636)
- Fulvestrant inhibits the reaction [Estradiol results in increased localization of ESR2 protein] (PMID 15171712)
- Fulvestrant inhibits the reaction [methoxyacetic acid promotes the reaction [Estradiol results in increased activity of ESR2 protein]] (PMID 15103026)
- Genistein inhibits the reaction [Estradiol binds to ESR2 protein] (PMID 10964929, 11368622, 16566672)
- Genistein promotes the reaction [Estradiol results in increased activity of ESR2 protein] (PMID 16118406)
- geraniol inhibits the reaction [Estradiol binds to ESR2 protein] (PMID 12495555)
- hexabrominated diphenyl ether 153 inhibits the reaction [Estradiol results in increased activity of ESR2 protein] (PMID 19672399)
- kaempferol inhibits the reaction [Estradiol binds to ESR2 protein] (PMID 9751507)
- kresoxim-methyl inhibits the reaction [Estradiol results in increased activity of ESR2 protein] (PMID 30818834)
- Lycopene inhibits the reaction [Estradiol results in increased activity of ESR2 protein] (PMID 17051425)
- methoxyacetic acid promotes the reaction [Estradiol results in increased activity of ESR2 protein] (PMID 15103026, 18486176)
- Methoxychlor inhibits the reaction [Estradiol binds to ESR2 protein] (PMID 9751507)
- mono-benzyl phthalate promotes the reaction [Estradiol results in increased activity of ESR2 protein] (PMID 28571686)
- N-(2,3-dichloro-4-hydroxyphenyl)-1-methylcyclohexanecarboxamide inhibits the reaction [Estradiol results in increased expression of ESR2 mRNA] (PMID 23436777)
- naringenin inhibits the reaction [Estradiol binds to ESR2 protein] (PMID 16566672, 9751507)
- pentabrominated diphenyl ether 100 inhibits the reaction [Estradiol results in increased activity of ESR2 protein] (PMID 19672399)
- perfluorooctane sulfonic acid promotes the reaction [Estradiol results in increased activity of ESR2 protein] (PMID 29601859)
- perfluorooctanoic acid promotes the reaction [Estradiol results in increased activity of ESR2 protein] (PMID 29601859)
- Phytoestrogens inhibits the reaction [Estradiol binds to ESR2 protein] (PMID 16566672)
- picoxystrobin inhibits the reaction [Estradiol results in increased activity of ESR2 protein] (PMID 30818834)
- Plant Extracts inhibits the reaction [Estradiol binds to ESR2 protein] (PMID 11368622)
- Polybrominated Biphenyls metabolite inhibits the reaction [Estradiol results in increased activity of ESR2 protein] (PMID 19672399)
- Polychlorinated Biphenyls metabolite inhibits the reaction [Estradiol results in increased expression of ESR2 mRNA] (PMID 12377985)
- prochloraz promotes the reaction [Estradiol results in increased expression of ESR2 mRNA] (PMID 15261991)
- Propolis inhibits the reaction [Estradiol binds to ESR2 protein] (PMID 25786527)
- pyridaben inhibits the reaction [Estradiol results in increased activity of ESR2 protein] (PMID 30818834)
- Quercetin promotes the reaction [Estradiol results in increased activity of ESR2 protein] (PMID 22613215)
- Raloxifene Hydrochloride promotes the reaction [[trichostatin A co-treated with Estradiol] results in increased expression of ESR2 mRNA] (PMID 22476901)
- Resveratrol inhibits the reaction [Estradiol binds to ESR2 protein] (PMID 11507064)
- Resveratrol promotes the reaction [Estradiol results in increased activity of ESR2 protein] (PMID 16118406)
- Rotenone inhibits the reaction [Estradiol results in increased activity of ESR2 protein] (PMID 30818834)
- royal jelly inhibits the reaction [Estradiol binds to ESR2 protein] (PMID 15946813)
- SB 203580 inhibits the reaction [[ESR2 protein results in increased susceptibility to Estradiol] which results in increased cleavage of PARP1 protein] (PMID 21732360)
- Sodium Hypochlorite inhibits the reaction [Estradiol binds to ESR2 protein] (PMID 14723943)
- ST 1481 inhibits the reaction [Estradiol results in increased activity of ESR2 protein] (PMID 30818834)
- Tamoxifen inhibits the reaction [Estradiol results in increased activity of ESR2 protein] (PMID 19672399, 26778350, 30582956)
- Tamoxifen inhibits the reaction [Estradiol results in increased expression of ESR2 mRNA] (PMID 12377985)
- Tetrachlorodibenzodioxin inhibits the reaction [Cycloheximide promotes the reaction [Estradiol results in increased expression of ESR2 mRNA]] (PMID 15207704)
- Tetrachlorodibenzodioxin inhibits the reaction [Estradiol results in increased expression of ESR2 mRNA] (PMID 15207704)
- Tetrachlorodibenzodioxin inhibits the reaction [Estradiol results in increased expression of ESR2 mRNA mutant form] (PMID 15207704)
- Topotecan inhibits the reaction [Estradiol results in increased activity of ESR2 protein] (PMID 30818834)
- [Tretinoin co-treated with Estradiol] affects the localization of ESR2 protein (PMID 31945389)
- tri-(2-ethylhexyl)trimellitate promotes the reaction [Estradiol results in increased activity of ESR2 protein] (PMID 16756374)
- [trichostatin A co-treated with Estradiol co-treated with Raloxifene Hydrochloride] results in increased expression of ESR2 protein (PMID 22476901)
- [trichostatin A co-treated with Estradiol] results in increased expression of ESR2 mRNA (PMID 22476901)
- [trichostatin A co-treated with Estradiol] results in increased expression of ESR2 protein (PMID 22476901)
- trichostatin A promotes the reaction [Estradiol results in increased activity of ESR2 protein] (PMID 15103026)
- Triclosan inhibits the reaction [Estradiol binds to ESR2 protein] (PMID 17992702)
- trifloxystrobin inhibits the reaction [Estradiol results in increased activity of ESR2 protein] (PMID 30818834)
- Trifluridine inhibits the reaction [Estradiol results in increased activity of ESR2 protein] (PMID 30818834)
- triphenyl phosphate metabolite inhibits the reaction [Estradiol results in increased activity of ESR2 protein] (PMID 26778350)
- Valproic Acid metabolite promotes the reaction [Estradiol results in increased activity of ESR2 protein] (PMID 23892311)
- Valproic Acid promotes the reaction [Estradiol results in increased activity of ESR2 protein] (PMID 15103026, 23892311)
- [Estradiol co-treated with TGFB1 protein] results in decreased expression of ESRP2 mRNA (PMID 30165855)
- 2-(2-amino-3-methoxyphenyl)-4H-1-benzopyran-4-one inhibits the reaction [Estradiol results in increased expression of ESRRA mRNA] (PMID 20211987)
- Dinoprostone promotes the reaction [ESRRA protein promotes the reaction [Testosterone results in increased abundance of Estradiol]] (PMID 20351196)
- ESRRA protein promotes the reaction [Testosterone results in increased abundance of Estradiol] (PMID 20351196)
